EC 3.5.1.88: peptide deformylase (BRENDA) (part 9 of 12)
Reaction: formyl-L-methionyl peptide + H2O = formate + methionyl peptide

Yang, S.; Shi, W.; Xing, D.; Zhao, Z.; Lv, F.; Yang, L.; Yang, Y.; Hu, W. Synthesis, antibacterial activity, and biological evaluation of formyl hydroxyamino derivatives as novel potent peptide deformylase inhibitors against drug-resistant bacteria (2014), Eur. J. Med. Chem., 86, 133-152.
Organisms: Escherichia coli, Staphylococcus aureus, Staphylococcus epidermidis
Inhibitors (-): (S)-1-((R)-2-((N-hydroxyformamido)methyl)hexanoyl)-N-(4-nitrophenyl)-2,5-dihydro-1H-pyrrole-2-carboxamide [Escherichia coli, Staphylococcus aureus, Staphylococcus epidermidis]; (S)-1-((R)-2-((N-hydroxyformamido)methyl)hexanoyl)-N-(5-(trifluoromethyl)-1,3,4-thiadiazol-2-yl)-2,5-dihydro-1H-pyrrole-2-carboxamide [Escherichia coli, Staphylococcus aureus, Staphylococcus epidermidis]; (S)-1-((R)-2-((N-hydroxyformamido)methyl)hexanoyl)-N-(5-methylthiazol-2-yl)-2,5-dihydro-1H-pyrrole-2-carboxamide [Escherichia coli, Staphylococcus aureus, Staphylococcus epidermidis]; (S)-1-((R)-2-((N-hydroxyformamido)methyl)hexanoyl)-N-(pyridin-2-yl)-2,5-dihydro-1H-pyrrole-2-carboxamide [Escherichia coli, Staphylococcus aureus, Staphylococcus epidermidis]; (S)-1-((R)-2-((N-hydroxyformamido)methyl)hexanoyl)-Nphenyl-2,5-dihydro-1H-pyrrole-2-carboxamide [Escherichia coli, Staphylococcus aureus, Staphylococcus epidermidis]; (S)-1-((R)-3-cyclopentyl-2-((N-hydroxyformamido)methyl)propanoyl)-N-((S)-1-phenylethyl)-2,5-dihydro-1H-pyrrole-2-carboxamide [Escherichia coli, Staphylococcus aureus, Staphylococcus epidermidis]; (S)-1-((R)-3-cyclopentyl-2-((N-hydroxyformamido)methyl)propanoyl)-N-(4-fluorophenyl)-2,5-dihydro-1H-pyrrole-2-carboxamide [Escherichia coli, Staphylococcus aureus, Staphylococcus epidermidis]; (S)-1-((R)-3-cyclopentyl-2-((N-hydroxyformamido)methyl)propanoyl)-N-(5-fluoropyridin-2-yl)-2,5-dihydro-1H-pyrrole-2-carboxamide [Escherichia coli, Staphylococcus aureus, Staphylococcus epidermidis]; (S)-1-((R)-3-cyclopentyl-2-((N-hydroxyformamido)methyl)propanoyl)-N-(5-methylthiazol-2-yl)-2,5-dihydro-1H-pyrrole-2-carboxamide [Staphylococcus aureus, Staphylococcus epidermidis]; (S)-1-((R)-3-cyclopentyl-2-((N-hydroxyformamido)methyl)propanoyl)-N-phenyl-2,5-dihydro-1H-pyrrole-2-carboxamide [Escherichia coli, Staphylococcus aureus, Staphylococcus epidermidis]; (S)-N-(4-fluorophenyl)-1-((R)-2-((N-hydroxyformamido)methyl)hexanoyl)-2,5-dihydro-1H-pyrrole-2-carboxamide [Escherichia coli, Staphylococcus aureus, Staphylococcus epidermidis]; (S)-N-(4-fluorophenyl)-1-((R)-2-((N-hydroxyformamido)methyl)hexanoyl)-4-methylenepyrrolidine-2-carboxamide [Escherichia coli, Staphylococcus aureus, Staphylococcus epidermidis]; (S)-N-(5-fluoropyridin-2-yl)-1-((R)-2-((N-hydroxyformamido)methyl)hexanoyl)-4-methylenepyrrolidine-2-carboxamide [Escherichia coli, Staphylococcus aureus, Staphylococcus epidermidis]; (S)-N-cyclopropyl-1-((R)-2-((N-hydroxyformamido)methyl)hexanoyl)-2,5-dihydro-1H-pyrrole-2-carboxamide [Escherichia coli, Staphylococcus aureus, Staphylococcus epidermidis]; 2-((2S,4S)-1-((R)-3-cyclopentyl-2-((N-hydroxyformamido)methyl)propanoyl)-4-fluoropyrrolidine-2-carboxamido)-5-fluoropyridine 1-oxide [Escherichia coli, Staphylococcus aureus, Staphylococcus epidermidis]; 2-((2S,4S)-1-((R)-3-cyclopentyl-2-((N-hydroxyformamido)methyl)propanoyl)-4-methylpyrrolidine-2-carboxamido)-5-fluoropyridine 1-oxide [Escherichia coli, Staphylococcus aureus, Staphylococcus epidermidis]; 2-((S)-1-((R)-3-cyclopentyl-2-((N-hydroxyformamido)methyl)propanoyl)-2,5-dihydro-1H-pyrrole-2-carboxamido)-5-fluoropyridine 1-oxide [Escherichia coli, Staphylococcus aureus, Staphylococcus epidermidis]; 5-fluoro-2-((2S,4S)-1-((R)-2-((N-hydroxyformamido)methyl)hexanoyl)-4-methylpyrrolidine-2-carboxamido)pyridine 1-oxide [Escherichia coli, Staphylococcus aureus, Staphylococcus epidermidis]; 5-fluoro-2-((2S,4S)-4-fluoro-1-((R)-2-((N-hydroxyformamido)methyl)hexanoyl)pyrrolidine-2-carboxamido)pyridine1-oxide [Escherichia coli, Staphylococcus aureus, Staphylococcus epidermidis]; 5-fluoro-2-((S)-1-((R)-2-((N-hydroxyformamido)methyl)hexanoyl)-4-methylenepyrrolidine-2-carboxamido)pyridine 1-oxide [Escherichia coli, Staphylococcus aureus, Staphylococcus epidermidis]; actinonin [Escherichia coli, Staphylococcus aureus, Staphylococcus epidermidis]; synthesis, antibacterial activity, and biological evaluation of formyl hydroxyamino derivatives as novel potent peptide deformylase inhibitors against drug-resistant bacteria, MIC values, structure-activity relationships, overview [Escherichia coli, Staphylococcus aureus, Staphylococcus epidermidis]
Inhibitors (-): N-((R)-2-(cyclopentylmethyl)-3-((S)-2-(morpholine-4-carbonyl)-2,5-dihydro-1H-pyrrol-1-yl)-3-oxopropyl)-N-hydroxyformamide [Escherichia coli, Staphylococcus aureus, Staphylococcus epidermidis]; N-(5-fluoro-1-hydroxypyridin-1-ium-2-yl)-1-[(2R)-2-[[formyl(hydroxy)amino]methyl]hexanoyl]prolinamide [Escherichia coli, Staphylococcus epidermidis]; N-hydroxy-N-((R)-2-((S)-2-(morpholine-4-carbonyl)-2,5-dihydro-1H-pyrrole-1-carbonyl)hexyl)formamide [Escherichia coli, Staphylococcus epidermidis]; N-hydroxy-N-((R)-2-((S)-4-methylene-2-(morpholine-4-carbonyl)pyrrolidine-1-carbonyl)hexyl)formamide [Escherichia coli, Staphylococcus aureus, Staphylococcus epidermidis]; N-[(2R)-2-(cyclopentylmethyl)-3-(2-{5-fluoro-6-[(9aS)-hexahydropyrazino[2,1-c][1,4]oxazin-8(1H)-yl]-2-methylpyrimidin-4-yl}hydrazinyl)-3-oxopropyl]-N-hydroxyformamide [Escherichia coli, Staphylococcus aureus, Staphylococcus epidermidis]
Names used: Staphylococcus aureus []; Escherichia coli []; Staphylococcus epidermidis []

Frank, J.A.; Lorimer, D.; Youle, M.; Witte, P.; Craig, T.; Abendroth, J.; Rohwer, F.; Edwards, R.A.; Segall, A.M.; Burgin, A.B. Structure and function of a cyanophage-encoded peptide deformylase (2013), ISME J., 7, 1150-1160.
Organisms: Arabidopsis thaliana, Synechococcus phage S-SSM7
Protein: SSSM7_299 (E3SLL2) [Synechococcus phage S-SSM7]
Substrates and products: the enzyme deformylates the N-terminal tetrapeptides from D1 proteins more efficiently than those from ribosomal proteins [Synechococcus phage S-SSM7]
Metals and ions: Zn2+ (catalytic zinc) [Synechococcus phage S-SSM7]
Function: evolution (phylogenetic analysis, the cyanophage enzyme belongs to the type 1B subclass, but lacking the C-terminal a-helix characteristic of that group. PDFs are a subclass of the metalloprotease superfamily of enzymes known as the clan MA and MB metalloproteases. Proteins from this family share a common structure containing a three-stranded beta strand facing a catalytic metal and a HEXXH motif-containing alpha helix. Activity of phage and bacterial PDFs on N-terminal tetrapeptides derived from D1 proteins and cyanobacterial ribosomal proteins, overview) [Synechococcus phage S-SSM7]; evolution (the enzyme belongs to the type 1B subclass.PDFs are a subclass of the metalloprotease superfamily of enzymes known as the clan MA and MB metalloproteases. Proteins from this family share a common structure containing a three-stranded beta strand facing a catalytic metal and a HEXXH motif-containing alpha helix) [Arabidopsis thaliana]; physiological function (synthesis of functional proteins in bacteria requires co-translational removal of the N-terminal formyl group by a peptide deformylase, enzyme PDF expression during infection might benefit phage replication) [Synechococcus phage S-SSM7]
Localisation: chloroplast [Arabidopsis thaliana]
Crystal structure: purified recombinant enzyme, X-ray diffraction structure determination and analysis at 1.95 A resolution [Arabidopsis thaliana]; purified recombinant enzyme, X-ray diffraction structure determination and analysis at 1.95 A resolution, comparison to the crystal structure of the Arabidopsis thaliana chloroplast PDF enzyme [Synechococcus phage S-SSM7]
Cloning: DNA and amino acid sequence determination and analysis, phylogenetic analysis, recombinant expression of His6-tagged enzyme in Escherichia coli strain BL21(DE3) [Synechococcus phage S-SSM7]; DNA and amino acid sequence determination and analysis, recombinant expression [Arabidopsis thaliana]
Purification: recombinant His6-tagged enzyme from Escherichia coli strain BL21(DE3) by nickel affinity cromatography [Synechococcus phage S-SSM7]
Names used: Arabidopsis thaliana []; Synechococcus phage S-SSM7 []

Kumar, S.; Kanudia, P.; Karthikeyan, S.; Chakraborti, P.K. Identification of crucial amino acids of bacterial peptide deformylases affecting enzymatic activity in response to oxidative stress (2014), J. Bacteriol., 196, 90-99.
Organisms: Mycobacterium tuberculosis, Salmonella enterica subsp. enterica serovar Typhimurium
Protein: def (P9WIJ3) (gene def) [Mycobacterium tuberculosis]; def (Q8ZLM7) (gene def) [Salmonella enterica subsp. enterica serovar Typhimurium]
Natural substrates and products: formyl-L-methionyl peptide + H2O -> formate + methionyl peptide [Mycobacterium tuberculosis, Salmonella enterica subsp. enterica serovar Typhimurium]
Substrates and products: N-formyl-Met-Ala + H2O -> formate + Met-Ala [Mycobacterium tuberculosis, Salmonella enterica subsp. enterica serovar Typhimurium]
Metals and ions: Fe2+ (iron-containing enzyme variant, the apo-enzyme is enzymatically inactive, conserved metal ion coordinating Cys106 of mPDF) [Mycobacterium tuberculosis]; Fe2+ (iron-containing enzyme variant, the apo-enzyme is enzymatically inactive, conserved metal ion coordinating Cys90 of sPDF, oxidation of Fe2+ to Fe3+ reduces the enzyme activity) [Salmonella enterica subsp. enterica serovar Typhimurium]
Inhibitors (-): Diethylenetriaminepentaacetic acid (binding structure analysis, overview) [Mycobacterium tuberculosis, Salmonella enterica subsp. enterica serovar Typhimurium]; EDTA [Mycobacterium tuberculosis, Salmonella enterica subsp. enterica serovar Typhimurium]; H2O2 (slight inhibition, binding structure analysis, overview) [Mycobacterium tuberculosis]; H2O2 (binding structure analysis, overview) [Salmonella enterica subsp. enterica serovar Typhimurium]; iron-containing PDFs are sensitive to treatment with oxidizing agents because of oxidation of Fe2+ to Fe3+ at the metal binding core [Mycobacterium tuberculosis, Salmonella enterica subsp. enterica serovar Typhimurium]
IC50: 0.000045 mM for H2O2 (pH 7.0, 30°C, recombinant wild-type enzyme) [Salmonella enterica subsp. enterica serovar Typhimurium]; 0.000049 mM for H2O2 (pH 7.0, 30°C, recombinant enzyme mutant C130S) [Salmonella enterica subsp. enterica serovar Typhimurium]; 0.00015 mM for H2O2 (pH 7.0, 30°C, recombinant enzyme mutant V63C) [Salmonella enterica subsp. enterica serovar Typhimurium]; 0.00016 mM for H2O2 (pH 7.0, 30°C, recombinant enzyme mutant C130M) [Salmonella enterica subsp. enterica serovar Typhimurium]; 0.00144 mM for H2O2 (pH 7.0, 30°C, recombinant enzyme mutant C130M/V63C) [Salmonella enterica subsp. enterica serovar Typhimurium]; 0.06 mM for H2O2 (pH 7.0, 30°C, recombinant enzyme mutant M145C) [Mycobacterium tuberculosis]; 0.07 mM for H2O2 (pH 7.0, 30°C, recombinant enzyme mutant M145S) [Mycobacterium tuberculosis]; 0.5 mM for H2O2 (pH 7.0, 30°C, recombinant enzyme mutant C58S) [Mycobacterium tuberculosis]; 13.6 mM for H2O2 (pH 7.0, 30°C, recombinant enzyme mutant C59C) [Mycobacterium tuberculosis]; 16.1 mM for H2O2 (pH 7.0, 30°C, recombinant wild-type enzyme) [Mycobacterium tuberculosis]
KM: 2.9 mM for N-formyl-Met-Ala (pH 7.0, 30°C, recombinant wild-type enzyme) [Mycobacterium tuberculosis]; 4.7 mM for N-formyl-Met-Ala (pH 7.0, 30°C, recombinant enzyme mutant M145C) [Mycobacterium tuberculosis]; 7.7 mM for N-formyl-Met-Ala (pH 7.0, 30°C, recombinant enzyme mutant C130M/V63C) [Salmonella enterica subsp. enterica serovar Typhimurium]; 480 mM for N-formyl-Met-Ala (pH 7.0, 30°C, recombinant wild-type enzyme) [Salmonella enterica subsp. enterica serovar Typhimurium]
kcat: 0.8 s-1 for N-formyl-Met-Ala (pH 7.0, 30°C, recombinant enzyme mutant C130M/V63C) [Salmonella enterica subsp. enterica serovar Typhimurium]; 3.1 s-1 for N-formyl-Met-Ala (pH 7.0, 30°C, recombinant enzyme mutant M145C) [Mycobacterium tuberculosis]; 4.1 s-1 for N-formyl-Met-Ala (pH 7.0, 30°C, recombinant wild-type enzyme) [Salmonella enterica subsp. enterica serovar Typhimurium]; 8.8 s-1 for N-formyl-Met-Ala (pH 7.0, 30°C, recombinant wild-type enzyme) [Mycobacterium tuberculosis]
kcat/KM: 0.1 mM-1 s-1 for N-formyl-Met-Ala (pH 7.0, 30°C, recombinant enzyme mutant C130M/V63C) [Salmonella enterica subsp. enterica serovar Typhimurium]; 0.5 mM-1 s-1 for N-formyl-Met-Ala (pH 7.0, 30°C, recombinant wild-type enzyme) [Salmonella enterica subsp. enterica serovar Typhimurium]; 0.7 mM-1 s-1 for N-formyl-Met-Ala (pH 7.0, 30°C, recombinant enzyme mutant M145C) [Mycobacterium tuberculosis]; 3 mM-1 s-1 for N-formyl-Met-Ala (pH 7.0, 30°C, recombinant wild-type enzyme) [Mycobacterium tuberculosis]
Function: physiological function (peptide deformylase is an essential bacterial metalloprotease involved in deformylation of N-formyl group from nascent polypeptide chains during protein synthesis) [Mycobacterium tuberculosis, Salmonella enterica subsp. enterica serovar Typhimurium]
Variants: C106S (site-directed mutagenesis, inactive mutant) [Mycobacterium tuberculosis]; C130M (site-directed mutagenesis) [Salmonella enterica subsp. enterica serovar Typhimurium]; C130M/V63C (site-directed mutagenesis, the mutant shows reduced enzyme activity and decreased sensitivity to H2O2 compared to the wild-type enzyme) [Salmonella enterica subsp. enterica serovar Typhimurium]; C59S (site-directed mutagenesis, unaltered IC50 value for H2O2 compared to the wild-type enzyme) [Mycobacterium tuberculosis]; C68S (site-directed mutagenesis, the mutant protein exhibits 32fold reduced IC50s for H2O2 compared to wild-type mPDF) [Mycobacterium tuberculosis]; M145C (site-directed mutagenesis, the mutant shows reduced enzyme activity and increased sensitivity to H2O2 compared to the wild-type enzyme) [Mycobacterium tuberculosis]; M145S (site-directed mutagenesis, the mutant shows higly reduced enzyme activity and increased sensitivity to H2O2 compared to the wild-type enzyme) [Mycobacterium tuberculosis]; V63C (site-directed mutagenesis) [Salmonella enterica subsp. enterica serovar Typhimurium]
pH optimum: 7 (assay at) [Mycobacterium tuberculosis, Salmonella enterica subsp. enterica serovar Typhimurium]
Temperature optimum: 30 °C (assay at) [Mycobacterium tuberculosis, Salmonella enterica subsp. enterica serovar Typhimurium]
Cloning: gene def, subcloning in Escherichia coli strain DH5alpha, recombinant expression of His-tagged enzyme in Escherichia coli strain BL21(DE3) [Mycobacterium tuberculosis, Salmonella enterica subsp. enterica serovar Typhimurium]
Purification: recombinant His-tagged enzyme from Escherichia coli strain BL21(DE3) by nickel affinity chromatography and dialysis [Salmonella enterica subsp. enterica serovar Typhimurium]; recombinant His-tagged enzyme from Escherichia coli strain BL21(DE3) by nickl affinity chromatography and dialysis [Mycobacterium tuberculosis]
Names used: mPDF [Mycobacterium tuberculosis]; Mycobacterium tuberculosis []; Salmonella enterica subsp. enterica serovar Typhimurium []; sPDF [Salmonella enterica subsp. enterica serovar Typhimurium]

Kwon, Y.J.; Sohn, M.J.; Kim, C.J.; Koshino, H.; Kim, W.G. Flavimycins A and B, dimeric 1,3-dihydroisobenzofurans with peptide deformylase inhibitory activity from Aspergillus flavipes (2012), J. Nat. Prod., 75, 271-274.
Organisms: Staphylococcus aureus
Inhibitors (-): flavimycin A (a dimeric 1,3-dihydroisobenzofuran, isolated from cultures of Aspergillus flavipes, structure analysis by NMR and mass spectrometry, the inhibitor exists as epimeric mixture at C-1 through fast hemiacetal-aldehyde tautomerism. The compound has antibacterial activity against Staphylococcus aureus including MRSA, with MIC values of 0.032-0.064 mg/mL); flavimycin B (a dimeric 1,3-dihydroisobenzofuran, isolated from cultures of Aspergillus flavipes, structure analysis by NMR and mass spectrometry, the inhibitor exists as epimeric mixture at C-1 through fast hemiacetal-aldehyde tautomerism. The compound has antibacterial activity against Staphylococcus aureus including MRSA, with MIC values of 0.032-0.064 mg/mL)
IC50: 0.0358 mM for flavimycin A (pH and temperature not specified in the publication); 0.1001 mM for flavimycin B (pH and temperature not specified in the publication)
Names used: Staphylococcus aureus

Di Toma, C.; Sonke, T.; Quaedflieg, P.J.; Volker Wagner, A.F.; Janssen, D.B. Purification and use of E. coli peptide deformylase for peptide deprotection in chemoenzymatic peptide synthesis (2013), Protein Expr. Purif., 89, 73-79.
Organisms: Escherichia coli
Protein: def (P0A6K3) (gene def)
Substrates and products: formyl-Met-Ala + H2O -> formate + Met-Ala
Specific activity: 229 µmol/min/mg (recombinant wild-type enzyme, cell-free extract from overexpressing cell culture, pH 7.2, 30°C); 884-970 µmol/min/mg (purified recombinant engineered enzyme, pH 7.2, 30°C); 1880 µmol/min/mg (purified recombinant wild-type enzyme, pH 7.2, 30°C)
Function: physiological function (peptide deformylases catalyze the removal of the formyl group from the N-terminal methionine residue in nascent polypeptide chains in prokaryotes)
Variants: fusion of the enzyme to an octaglutamate tag-deformylation activity and stability of the engineered enzyme are similar to those of the wild-type
Subunits: monomer (1 * 19000, SDS-PAGE)
Molecular weight: 19000 Da (1 * 19000, SDS-PAGE)
pH optimum: 7.2 (assay at)
Temperature optimum: 30 °C (assay at)
Organic solvents: N,N-dimethylformamide (inactivates the enzyme at 10%, DMSO and methanol at about 40%)
Cloning: gene def, recombinant expression of the enzyme fused to an octaglutamate tag using expression vector pBAD/Myc-His-DEST in Escherichia coli TOP10 cells and strain JM109
Purification: recombinant enzyme 8.2fold by Met-Lys affinity chromatography, recombinant enzyme fused to an octaglutamate tag 5-5.5fold by two different methods of anion exchange chromatography, ultrafiltration, and gel filtration, deformylation activity and stability of the engineered enzyme are similar to those of the wild-type
Application: synthesis (the enzyme is an attractive candidate for the biocatalytic deprotection of formylated peptides that are used in chemoenzymatic peptide synthesis)
Names used: Escherichia coli

Grzela, R.; Nusbaum, J.; Fieulaine, S.; Lavecchia, F.; Desmadril, M.; Nhiri, N.; Van Dorsselaer, A.; Cianferani, S.; Jacquet, E.; Meinnel, T.; Giglione, C. Peptide deformylases from Vibrio parahaemolyticus phage and bacteria display similar deformylase activity and inhibitor binding clefts (2018), Biochim. Biophys. Acta, 1866, 348-355 .
Organisms: Escherichia coli, Vibrio phage VP16T
Protein: def (P0A6K3) [Escherichia coli]; Q6VT21 (isolated from Vibrio parahaemolyticus strain 16) [Vibrio phage VP16T]
Substrates and products: formyl-Met-Ala-Lys + H2O -> formate + Met-Ala-Lys [Vibrio phage VP16T]; formyl-Met-Ala-Ser + H2O -> formate + Met-Ala-Ser [Escherichia coli, Vibrio phage VP16T]; formyl-Met-Lys-Leu + H2O -> formate + Met-Lys-Leu [Vibrio phage VP16T]; formyl-Met-Pro-Ala + H2O -> formate + Met-Pro-Ala [Vibrio phage VP16T]; formyl-Met-Ser-Asn + H2O -> formate + Met-Ser-Asn [Vibrio phage VP16T]; formyl-Met-Thr-Thr + H2O -> formate + Met-Thr-Thr [Vibrio phage VP16T]
Metals and ions: elimination of the divalent cation from the enzyme destabilizes the enzyme [Vibrio phage VP16T]; Ni2+ (activates) [Vibrio phage VP16T]; Ni2+ (activates, highly preferred divalent cation) [Escherichia coli]; Zn2+ (activates, far less effective than Ni2+) [Escherichia coli]; Zn2+ (activates, less effective than Ni2+) [Vibrio phage VP16T]
Inhibitors (-): actinonin (competitive inhibitor, binding in a two-step mechanism, determination and comparison of the three-dimensional structure of Escherichia coli PDF bound to actinonin) [Escherichia coli]; actinonin (competitive inhibitor, binding in a two-step mechanism, determination and comparison of the three-dimensional structure of Vp16 PDF bound to actinonin) [Vibrio phage VP16T]; EDTA [Vibrio phage VP16T]
KM: Michaelis-Menten kinetics [Escherichia coli, Vibrio phage VP16T]; 0.2 mM for formyl-Met-Ala-Ser (pH 4.5, 37°C, recombinant enzyme with bound Ni2+) [Escherichia coli]; 1 mM for formyl-Met-Ala-Ser (pH 7.5, 37°C, recombinant enzyme with bound Ni2+, Ni-Vp16 PDF1B) [Vibrio phage VP16T]; 3 mM for formyl-Met-Ala-Ser (pH 7.5, 37°C, recombinant enzyme with bound Zn2+, Zn-Vp16 PDF1B) [Vibrio phage VP16T]; 70 mM for formyl-Met-Ala-Ser (pH 4.5, 37°C, recombinant enzyme with bound Zn2+) [Escherichia coli]
kcat: 2.6 s-1 for formyl-Met-Ala-Ser (pH 7.5, 37°C, recombinant enzyme with bound Zn2+, Zn-Vp16 PDF1B) [Vibrio phage VP16T]; 5.3 s-1 for formyl-Met-Ala-Ser (pH 7.5, 37°C, recombinant enzyme with bound Ni2+, Ni-Vp16 PDF1B) [Vibrio phage VP16T]; 5.6 s-1 for formyl-Met-Ala-Ser (pH 4.5, 37°C, recombinant enzyme with bound Zn2+) [Escherichia coli]; 34 s-1 for formyl-Met-Ala-Ser (pH 4.5, 37°C, recombinant enzyme with bound Ni2+) [Escherichia coli]
kcat/KM: 0.08 mM-1 s-1 for formyl-Met-Ala-Ser (pH 4.5, 37°C, recombinant enzyme with bound Zn2+) [Escherichia coli]; 0.867 mM-1 s-1 for formyl-Met-Ala-Ser (pH 7.5, 37°C, recombinant enzyme with bound Zn2+, Zn-Vp16 PDF1B) [Vibrio phage VP16T]; 5.3 mM-1 s-1 for formyl-Met-Ala-Ser (pH 7.5, 37°C, recombinant enzyme with bound Ni2+, Ni-Vp16 PDF1B) [Vibrio phage VP16T]; 170 mM-1 s-1 for formyl-Met-Ala-Ser (pH 4.5, 37°C, recombinant enzyme with bound Ni2+) [Escherichia coli]
Function: evolution (the bacteriophage Vp16 PDF enzyme is a representative member of the C-terminally truncated viral PDFs, Vp16 PDF belongs to subtype 1B) [Vibrio phage VP16T]; evolution (the Escherichia coli PDF isozyme belongs to subtype 1B) [Escherichia coli]; Vibrio parahaemolyticus phage Vp16T and Escherichia coli PDFs display an identical substrate binding mode [Escherichia coli]; Vp16 and Escherichia coli PDFs display an identical substrate binding mode [Vibrio phage VP16T]; physiological function (encoded phage PDFs might be important for viral fitness) [Vibrio phage VP16T]
pH optimum: 4.5 (assay at) [Escherichia coli]; 7.5 (assay at) [Vibrio phage VP16T]
Temperature optimum: 37 °C (assay at) [Escherichia coli, Vibrio phage VP16T]
pI: 7 (sequence calculation) [Vibrio phage VP16T]
Thermal stability: 60 °C (Tm of purified recombinant enzyme in presence of divalent metal ions (Ni2+)) [Escherichia coli]; 61.5 °C (Tm of purified recombinant enzyme in absence of divalent metal ions and presence of EDTA) [Vibrio phage VP16T]; 67.7 °C (Tm of purified recombinant enzyme in presence of divalent metal ions (Ni2+)) [Vibrio phage VP16T]; 68 °C (Tm of purified recombinant enzyme in presence of divalent metal ions (Ni2+) and inhibitor actinonin) [Escherichia coli]; 80 °C (Tm of purified recombinant enzyme in presence of divalent metal ions (Ni2+) and inhibitor actinonin) [Vibrio phage VP16T]
Stability: elimination of the divalent cation from the enzyme destabilizes the enzyme [Vibrio phage VP16T]
Crystal structure: purified recombinant apoenzyme, from 28% PEG 1000, and 100 mM sodium acetate, pH 5.5, for complex formation the crystals are soaked with actinonin by adding the ligand to the drop, X-ray diffraction structure determination and analysis [Vibrio phage VP16T]
Cloning: recombinant expression in Escherichia coli strains PAL421Tr (PDF knockout) and Rosetta2(DE3)pLysS [Escherichia coli, Vibrio phage VP16T]
Purification: recombinant enzyme from Escherichia coli strains PAL421Tr and Rosetta2(DE3)pLysS by cation exchange chromatography and gel filtration or dialysis, in presence of Ni2+ [Escherichia coli]; the optimized purification protocol provides strong improvement of Vp16 PDF specific activity to values similar to those of bacterial PDFs, recombinant enzyme from Escherichia coli strains PAL421Tr and Rosetta2(DE3)pLysS by cation exchange chromatography and gel filtration or dialysis, in presence of Ni2+ [Vibrio phage VP16T]
Names used: EcPDF [Escherichia coli]; ECPDF1B [Escherichia coli]; Escherichia coli []; Vibrio phage VP16T []; PDF1B [Vibrio phage VP16T]; Vp 16 PDF1B [Vibrio phage VP16T]; Vp16 PDF [Vibrio phage VP16T]; Vp16T [Vibrio phage VP16T]

Khan, F.A.K.; Jadhav, K.S.; Patil, R.H.; Shinde, D.B.; Arote, R.B.; Sangshetti, J.N. Biphenyl tetrazole-thiazolidinediones as novel bacterial peptide deformylase inhibitors synthesis, biological evaluations and molecular docking study (2016), Biomed. Pharmacother., 83, 1146-1153 .
Organisms: Escherichia coli
Protein: def (P0A6K3)
Substrates and products: N-formyl-Met-Ala + H2O -> formate + Met-Ala
Metals and ions: Ni2+ (activates, stabilizes at 5 mM)
Inhibitors (-): (5Z)-5-([2-[(E)-2-(dimethylamino)ethenesulfonyl]-6-phenylimidazo[2,1-b][1,3,4]thiadiazol-5-yl]methylidene)-1,3-thiazolidine-2,4-dione; (E)-3-((20-(1H-tetrazol-5-yl)biphenyl-4-yl)methyl)-5-(2,4-dimethoxybenzylidene) thiazolidine-2,4-dione; (E)-3-((20-(1H-tetrazol-5-yl)biphenyl-4-yl)methyl)-5-(2,5-dimethoxybenzylidene) thiazolidine-2,4-dione; (E)-3-((20-(1H-tetrazol-5-yl)biphenyl-4-yl)methyl)-5-(2,6-dichlorobenzylidene) thiazolidine-2,4-dione; (E)-3-((20-(1H-tetrazol-5-yl)biphenyl-4-yl)methyl)-5-(2-chlorobenzylidene)thiazolidine-2,4-dione; (E)-3-((20-(1H-tetrazol-5-yl)biphenyl-4-yl)methyl)-5-(3,4,5-trimethoxybenzylidene) thiazolidine-2,4-dione; (E)-3-((20-(1H-tetrazol-5-yl)biphenyl-4-yl)methyl)-5-(3,4-dimethoxybenzylidene) thiazolidine-2,4-dione; (E)-3-((20-(1H-tetrazol-5-yl)biphenyl-4-yl)methyl)-5-(4-chlorobenzylidene)thiazolidine-2,4-dione; (E)-3-((20-(1H-tetrazol-5-yl)biphenyl-4-yl)methyl)-5-(4-fluorobenzylidene)thiazolidine-2,4-dione; (E)-3-((20-(1H-tetrazol-5-yl)biphenyl-4-yl)methyl)-5-(4-methoxybenzylidene) thiazolidine-2,4-dione; (E)-3-((20-(1H-tetrazol-5-yl)biphenyl-4-yl)methyl)-5-benzylidenethiazolidine-2,4-dione; 4-[(Z)-[3-(2-chlorobenzoyl)-2,4-dioxo-1,3-thiazolidin-5-ylidene]methyl]-N-(4-phenyl-1,3-thiazol-2-yl)benzene-1-sulfonamide; 5-bromo-7-methyl-2-propyl-3-[[2'-(1H-tetrazol-5-yl)[1,1'-biphenyl]-4-yl]methyl]-3H-imidazo[4,5-b]pyridine; 6-chloro-2-propyl-1-[[2'-(1H-tetrazol-5-yl)[1,1'-biphenyl]-4-yl]methyl]-1H-benzimidazole; biphenyl tetrazole-thiazolidinediones as bacterial peptide deformylase inhibitors: synthesis, biological evaluations, and molecular docking study, overview. MIC values with Escherichia coli and Bacillus subtilis cells
IC50: 0.0039 mM for 6-chloro-2-propyl-1-[[2'-(1H-tetrazol-5-yl)[1,1'-biphenyl]-4-yl]methyl]-1H-benzimidazole (pH 7.4, 30°C, recombinant enzyme); 0.0162 mM for 5-bromo-7-methyl-2-propyl-3-[[2'-(1H-tetrazol-5-yl)[1,1'-biphenyl]-4-yl]methyl]-3H-imidazo[4,5-b]pyridine (pH 7.4, 30°C, recombinant enzyme); 0.01625 mM for (E)-3-((20-(1H-tetrazol-5-yl)biphenyl-4-yl)methyl)-5-(4-chlorobenzylidene)thiazolidine-2,4-dione (pH 7.4, 30°C, recombinant enzyme); 0.01725 mM for (E)-3-((20-(1H-tetrazol-5-yl)biphenyl-4-yl)methyl)-5-(2,6-dichlorobenzylidene) thiazolidine-2,4-dione (pH 7.4, 30°C, recombinant enzyme); 0.018 mM for (E)-3-((20-(1H-tetrazol-5-yl)biphenyl-4-yl)methyl)-5-(2-chlorobenzylidene)thiazolidine-2,4-dione (pH 7.4, 30°C, recombinant enzyme); 0.0205 mM for (E)-3-((20-(1H-tetrazol-5-yl)biphenyl-4-yl)methyl)-5-benzylidenethiazolidine-2,4-dione (pH 7.4, 30°C, recombinant enzyme); 0.026 mM for (E)-3-((20-(1H-tetrazol-5-yl)biphenyl-4-yl)methyl)-5-(4-methoxybenzylidene) thiazolidine-2,4-dione (pH 7.4, 30°C, recombinant enzyme); 0.02625 mM for (E)-3-((20-(1H-tetrazol-5-yl)biphenyl-4-yl)methyl)-5-(4-fluorobenzylidene)thiazolidine-2,4-dione (pH 7.4, 30°C, recombinant enzyme); 0.0265 mM for (E)-3-((20-(1H-tetrazol-5-yl)biphenyl-4-yl)methyl)-5-(2,5-dimethoxybenzylidene) thiazolidine-2,4-dione (pH 7.4, 30°C, recombinant enzyme); 0.02675 mM for (E)-3-((20-(1H-tetrazol-5-yl)biphenyl-4-yl)methyl)-5-(3,4-dimethoxybenzylidene) thiazolidine-2,4-dione (pH 7.4, 30°C, recombinant enzyme); 0.033 mM for (E)-3-((20-(1H-tetrazol-5-yl)biphenyl-4-yl)methyl)-5-(3,4,5-trimethoxybenzylidene) thiazolidine-2,4-dione (pH 7.4, 30°C, recombinant enzyme); 0.0355 mM for (E)-3-((20-(1H-tetrazol-5-yl)biphenyl-4-yl)methyl)-5-(2,4-dimethoxybenzylidene) thiazolidine-2,4-dione (pH 7.4, 30°C, recombinant enzyme)
pH optimum: 7.4 (assay at)
Temperature optimum: 30 °C (assay at)
Stability: Ni2+ activates and stabilizes at 5 mM
Cloning: enzyme from Escherichia coli strain NCIM 2931
Names used: Escherichia coli

Khan, F.A.; Patil, R.H.; Shinde, D.B.; Sangshetti, J.N. Bacterial peptide deformylase inhibition of cyano substituted biaryl analogs synthesis, in vitro biological evaluation, molecular docking study and in silico ADME prediction (2016), Bioorg. Med. Chem., 24, 3456-3463 .
Organisms: Escherichia coli
Protein: def (P0A6K3)
Substrates and products: N-formyl-Met-Ala + H2O -> formate + Met-Ala
Inhibitors (-): 4'-((2-hydroxyphenylamino)methyl)biphenyl-2-carbonitrile; 4'-((2-nitrophenylamino)methyl)biphenyl-2-carbonitrile; 4'-((3-(trifluoromethyl)phenylamino)methyl)biphenyl-2-carbonitrile; 4'-((3-fluoro-4-morpholinophenylamino)methyl)biphenyl-2-carbonitrile; 4'-((3-nitrophenylamino)methyl)biphenyl-2-carbonitrile; 4'-((4-(trifluoromethyl)phenylamino)methyl)biphenyl-2-carbonitrile; 4'-((4-carboxyphenylamino)methyl)biphenyl-2-carbonitrile; 4'-((4-chloro-2-nitrophenylamino)methyl)biphenyl-2-carbonitrile; 4'-((4-hydroxyphenylamino)methyl)biphenyl-2-carbonitrile; 4'-((4H-1,2,4-triazol-4-ylamino)methyl)biphenyl-2-carbonitrile; 4'-((6-methoxybenzothiazol-2-ylamino)methyl)biphenyl-2-carbonitrile; 4'-((phenylamino)methyl)biphenyl-2-carbonitrile; 4'-((pyrazin-2-ylamino)methyl)biphenyl-2-carbonitrile; cacterial peptide deformylase inhibition of cyano-substituted biaryl analogues, synthesis, in vitro biological evaluation, molecular docking study, and in silico ADME (absorption, distribution, metabolism, excretion) prediction, overview. Structure-activity studies. In vitro antibacterial activity analysis of the synthesized compounds against Escherichia coli strain NCIM-2256 and Bacillus subtilis strain NCIM-2063
IC50: 0.01316 mM for 4'-((phenylamino)methyl)biphenyl-2-carbonitrile (pH 7.4, 30°C, recombinant enzyme); 0.01566 mM for 4'-((2-nitrophenylamino)methyl)biphenyl-2-carbonitrile (pH 7.4, 30°C, recombinant enzyme); 0.01916 mM for 4'-((pyrazin-2-ylamino)methyl)biphenyl-2-carbonitrile (pH 7.4, 30°C, recombinant enzyme); 0.02091 mM for 4'-((3-(trifluoromethyl)phenylamino)methyl)biphenyl-2-carbonitrile (pH 7.4, 30°C, recombinant enzyme); 0.025 mM for 4'-((3-nitrophenylamino)methyl)biphenyl-2-carbonitrile (pH 7.4, 30°C, recombinant enzyme); 0.02775 mM for 4'-((6-methoxybenzothiazol-2-ylamino)methyl)biphenyl-2-carbonitrile (pH 7.4, 30°C, recombinant enzyme); 0.02825 mM for 4'-((4-chloro-2-nitrophenylamino)methyl)biphenyl-2-carbonitrile (pH 7.4, 30°C, recombinant enzyme); 0.033 mM for 4'-((2-hydroxyphenylamino)methyl)biphenyl-2-carbonitrile (pH 7.4, 30°C, recombinant enzyme); 0.0335 mM for 4'-((4-(trifluoromethyl)phenylamino)methyl)biphenyl-2-carbonitrile (pH 7.4, 30°C, recombinant enzyme); 0.03458 mM for 4'-((4-hydroxyphenylamino)methyl)biphenyl-2-carbonitrile (pH 7.4, 30°C, recombinant enzyme); 0.0425 mM for 4'-((3-fluoro-4-morpholinophenylamino)methyl)biphenyl-2-carbonitrile (pH 7.4, 30°C, recombinant enzyme); 0.05075 mM for 4'-((4H-1,2,4-triazol-4-ylamino)methyl)biphenyl-2-carbonitrile (pH 7.4, 30°C, recombinant enzyme); 0.05116 mM for 4'-((4-carboxyphenylamino)methyl)biphenyl-2-carbonitrile (pH 7.4, 30°C, recombinant enzyme)
pH optimum: 7.4 (assay at)
Temperature optimum: 30 °C (assay at)
Names used: Escherichia coli

Lv, F.; Chen, C.; Tang, Y.; Wei, J.; Zhu, T.; Hu, W. New peptide deformylase inhibitors design, synthesis and pharmacokinetic assessment (2016), Bioorg. Med. Chem. Lett., 26, 3714-3718 .
Organisms: Escherichia coli, Staphylococcus aureus
Protein: def (P0A6K3) [Escherichia coli]; def (P68826) (MRSA) [Staphylococcus aureus]
Inhibitors (-): (6S)-5-[(2R)-2-[[formyl(hydroxy)amino]methyl]hexanoyl]-N-(1H-pyrazol-3-yl)-5-azaspiro[2.4]heptane-6-carboxamide [Escherichia coli, Staphylococcus aureus]; (6S)-5-[(2R)-2-[[formyl(hydroxy)amino]methyl]hexanoyl]-N-(4-methyl-3-[[4-(pyridin-3-yl)pyrimidin-2-yl]amino]phenyl)-5-azaspiro[2.4]heptane-6-carboxamide [Escherichia coli, Staphylococcus aureus]; (6S)-5-[(2R)-2-[[formyl(hydroxy)amino]methyl]hexanoyl]-N-(5-methyl-1,3-thiazol-2-yl)-5-azaspiro[2.4]heptane-6-carboxamide [Escherichia coli, Staphylococcus aureus]; (6S)-5-[(2R)-2-[[formyl(hydroxy)amino]methyl]hexanoyl]-N-([1,2,4]triazolo[4,3-a]pyridin-3-yl)-5-azaspiro[2.4]heptane-6-carboxamide [Escherichia coli, Staphylococcus aureus]; (6S)-5-[(2R)-2-[[formyl(hydroxy)amino]methyl]hexanoyl]-N-[3-(pyridin-3-yl)-1,2,4-oxadiazol-5-yl]-5-azaspiro[2.4]heptane-6-carboxamide [Escherichia coli, Staphylococcus aureus]; (6S)-5-[(2R)-2-[[formyl(hydroxy)amino]methyl]hexanoyl]-N-[3-(pyridin-3-yl)phenyl]-5-azaspiro[2.4]heptane-6-carboxamide [Escherichia coli, Staphylococcus aureus]; (6S)-5-[(2R)-2-[[formyl(hydroxy)amino]methyl]hexanoyl]-N-[3-[(pyrimidin-2-yl)amino]phenyl]-5-azaspiro[2.4]heptane-6-carboxamide [Escherichia coli, Staphylococcus aureus]; (6S)-5-[(2R)-2-[[formyl(hydroxy)amino]methyl]hexanoyl]-N-[4-(pyridin-3-yl)pyrimidin-2-yl]-5-azaspiro[2.4]heptane-6-carboxamide [Escherichia coli, Staphylococcus aureus]; (6S)-5-[(2R)-2-[[formyl(hydroxy)amino]methyl]hexanoyl]-N-[5-(pyridin-2-yl)-1,3,4-oxadiazol-2-yl]-5-azaspiro[2.4]heptane-6-carboxamide [Escherichia coli, Staphylococcus aureus]; (6S)-N-(1H-benzimidazol-2-yl)-5-[(2R)-2-[[formyl(hydroxy)amino]methyl]hexanoyl]-5-azaspiro[2.4]heptane-6-carboxamide [Escherichia coli, Staphylococcus aureus]; (6S)-N-(3-fluoropyridin-2-yl)-5-[(2R)-2-[[formyl(hydroxy)amino]methyl]hexanoyl]-5-azaspiro[2.4]heptane-6-carboxamide [Escherichia coli, Staphylococcus aureus]; (6S)-N-(4-fluoropyridin-2-yl)-5-[(2R)-2-[[formyl(hydroxy)amino]methyl]hexanoyl]-5-azaspiro[2.4]heptane-6-carboxamide [Escherichia coli, Staphylococcus aureus]; (6S)-N-(5-tert-butyl-1,2-oxazol-3-yl)-5-[(2R)-2-[[formyl(hydroxy)amino]methyl]hexanoyl]-5-azaspiro[2.4]heptane-6-carboxamide [Escherichia coli, Staphylococcus aureus]; actinonin [Escherichia coli, Staphylococcus aureus]; GSK1322322 [Escherichia coli, Staphylococcus aureus]; LBM415 [Escherichia coli, Staphylococcus aureus]; molecular docking and screening of designed small molecule ligands, a critical arginine residue in peptide deformylase for spiro cyclopropyl PDF inhibitor's extra hydrophobic binding is identified. Compund synthesis and structure confirmation by LC-MS, 1H NMR, 13C NMR, and HRMS. The compounds are evaluated through in vitro antibacterial activity assay, some are further subjected to in vivo rat pharmacokinetic assessment. Spiro cyclopropyl proline N-formyl hydroxylamines, and especially the bioisosteric azoles, are a promising class of PDF inhibitors [Escherichia coli, Staphylococcus aureus]
Names used: Escherichia coli []; Staphylococcus aureus []